One lipid class (a kind of Ganglioside GM1a), from SwissLipids.
SMILES: C([C@@H]([C@@H](CCCCCCCCCCCCCCC)O)NC(*)=O)O[C@H]1[C@@H]([C@H]([C@@H]([C@H](O1)CO)O[C@H]2[C@@H]([C@H]([C@H]([C@H](O2)CO)O[C@H]3[C@@H]([C@H]([C@H]([C@H](O3)CO)O)O[C@H]4[C@@H]([C@H]([C@H]([C@H](O4)CO)O)O)O)NC(C)=O)O[C@@]5(C[C@@H]([C@H]([C@@](O5)([C@@H]([C@@H](CO)O)O)[H])NC(C)=O)O)C([O-])=O)O)O)O

The entry described above is Ganglioside GM1(d18:0).